FREM2
Organism: Homo sapiens

Complexes listed under this subunit:
Npnt complex 2: FREM2, NPNT, FRAS1 [CellChatDB]